Relations of Homo sapiens PLA2G4E in Comparative Toxicogenomics Database, through Pathway Commons
Pathway Commons computed the links between genes from records about chemicals. Many just mean that two genes share a chemical or a treatment in the cited papers.

PLA2G4E has its expression controlled by PLA2G4E-AS1 [PMID 33656867].
PLA2G4E is affected by Arsenic [PMID 32525701]; Lactic Acid [PMID 30851411]; aflatoxin B1 [PMID 27153756]; atrazine [PMID 22378314]; benzo[a]pyrene [PMID 27901495]; bisphenol F [PMID 34774955]; ivermectin [PMID 32959892]; sodium arsenite [PMID 34032870].